Biotin Metabolism in an organism that the file does not name
Subsystem of OptFlux repository model iSR432, a genome-scale metabolic model of an organism that the file does not name. It holds 1 reaction.

1. biotin-[acetyl-CoA-carboxylase]ligase, EC 6.3.4.15
   ATP C10H12N5O13P3 + Biotin + H+ => Biotinyl 5 AMP C20H27N7O9PS + Diphosphate  (cytosol)